Drug: Peginterferon alfacon-2 (INN)
KEGG drug D12248

[Properties]
  Type: Peptide
  Sequence: GSGGGCDLPQ THSLGNRRAL ILLAQMRRIS PFSCLKDRHD FGFPQEEFDG NQFQKAQAIS VLHEMIQQTF NLFSTKDSSA AWDESLLEKF YTELYQQLND LEACVIQEVG VEETPLMNVD SILAVRKYFQ RITLYLTEKK YSPCAWEVVR AEIMRSFSLS TNLQERLRRK D (Disulfide bridge: 6-104, 34-144)

[Efficacy]
  Antiviral, Biological response modifier

[Class]
  Immunological agent
  DG01752  Interferone

[Classification]
  Anatomical Therapeutic Chemical (ATC) classification > L ANTINEOPLASTIC AND IMMUNOMODULATING AGENTS > L03 IMMUNOSTIMULANTS > L03A IMMUNOSTIMULANTS > L03AB Interferons > L03AB16 Peginterferon alfacon-2
  Drug groups > Immunological agent > DG01752  Interferone
  Antimicrobials > Antivirals > Entry, fusion or uncoating inhibitor > Interferon

[Comment]
  ATC code: L03AB16

[Cross-references]
  CAS: 1848968-91-1
  PubChem: 497620661
  » Japanese version   » Back
